A mathematical model

Component Environment
  values: F = 96485 C per mole, R = 8314 mJ per mole K, Temp = 310 kelvin, K_o = 4.5 mM, Na_o = 140 mM, Ca_o = 1.8 mM
  FonRT = F / Temp / R
Component cell
  values: V = -89.4356 mV, l = 0.01 cm, ra = 0.0011 cm, stim_offset = 100 ms, stim_period = 400 ms, stim_duration = 3 ms, stim_amplitude = -15 uA per uF
  vcell = 1000 * pi * ra * ra * l
  ageo = 2 * pi * ra * ra + 2 * pi * ra * l
  Acap = ageo * 2
  vmyo = vcell * 0.68
  vmito = vcell * 0.24
  vsr = vcell * 0.06
  vnsr = vcell * 0.0552
  vjsr = vcell * 0.0048
  vss = vcell * 0.02
  AF = Acap / F
  past = floor(time / stim_period) * stim_period
  i_Stim = {stim_amplitude if time - past >= stim_offset and time - past <= stim_offset + stim_duration; otherwise 0}
  caiont = ilca + icab + ipca - 2 * inaca + icat
  naiont = ina + inab + 3 * inaca + ilcana + 3 * inak
  kiont = ikr + iks + IK1 + ikp + ilcak - 2 * inak + i_Stim
  d(V)/dtime = -(naiont + kiont + caiont)
Component INa
  values: H = 0.994401, m = 0.00073478, J = 0.996101, GNa = 16 mS per uF, shift_h = 0 mV, perc_reduced_inact_for_IpNa = 0
  ina = GNa * m * m * m * H * J * (V - ENa)
  a = 1 - 1 / (1 + exp((-(V + 40)) / 0.024))
  aH = a * 0.135 * exp((80 + V - shift_h) / (-6.8))
  bH = (1 - a) / (0.13 * (1 + exp((V + 10.66) / (-11.1)))) + a * (3.56 * exp(0.079 * (V - shift_h)) + 3.1 * 100000 * exp(0.35 * (V - shift_h)))
  H_inf = aH * (1 - perc_reduced_inact_for_IpNa / 100) / (aH + bH) + perc_reduced_inact_for_IpNa / 100
  tau_H = 1 / (aH + bH)
  aj = a * ((-127140) * exp(0.2444 * (V - shift_h)) - 3.474e-05 * exp((-0.04391) * (V - shift_h))) * 1 * (V + 37.78) / (1 + exp(0.311 * (V + 79.23)))
  bj = (1 - a) * 0.3 * exp((-2.535e-07) * (V - shift_h)) / (1 + exp((-0.1) * (V + 32))) + a * 0.1212 * exp((-0.01052) * (V - shift_h)) / (1 + exp((-0.1378) * (V + 40.14)))
  j_inf = aj * (1 - perc_reduced_inact_for_IpNa / 100) / (aj + bj) + perc_reduced_inact_for_IpNa / 100
  tau_j = 1 / (aj + bj)
  am = 0.32 * 1 * (V + 47.13) / (1 - exp((-0.1) * (V + 47.13)))
  bm = 0.08 * exp((-V) / 11)
  d(H)/dtime = (H_inf - H) / tau_H
  d(m)/dtime = am * (1 - m) - bm * m
  d(J)/dtime = (j_inf - J) / tau_j
Component ICaL
  values: d = 3.25148e-27, f = 0.997405, gacai = 1, gacao = 0.341, kmca = 0.0006 mM, pca = 0.00054 L per F ms, pna = 6.75e-07 L per F ms, ganai = 0.75, ganao = 0.75, pk = 1.93e-07 L per F ms, gaki = 0.75, gako = 0.75
  dss0 = 1 / (1 + exp((-(V + 10)) / 6.24))
  taud = dss0 * 1 * (1 - exp((-(V + 10)) / 6.24)) / (0.035 * (V + 10))
  dss1 = 1 / (1 + exp((-(V + 60)) / 0.024))
  dss = dss0 * dss1
  fss = 1 / (1 + exp((V + 32) / 8)) + 0.6 / (1 + exp((50 - V) / 20))
  tauf = 1 / (0.0197 * exp(-(0.0337 * (V + 10))^2) + 0.02)
  ibarca = pca * 4 * V * F * FonRT * (gacai * Ca_i * exp(2 * V * FonRT) - gacao * Ca_o) / (exp(2 * V * FonRT) - 1)
  ibarna = pna * V * F * FonRT * (ganai * Na_i * exp(V * FonRT) - ganao * Na_o) / (exp(V * FonRT) - 1)
  ibark = pk * V * F * FonRT * (gaki * K_i * exp(V * FonRT) - gako * K_o) / (exp(V * FonRT) - 1)
  fca = 1 / (1 + Ca_i / kmca)
  ilca = d * f * fca * ibarca
  ilcana = d * f * fca * ibarna
  ilcak = d * f * fca * ibark
  d(d)/dtime = (dss - d) / taud
  d(f)/dtime = (fss - f) / tauf
Component IK1
  values: GK1max = 0.75 mS per uF
  GK1_ = GK1max * sqrt(K_o / 5.4)
  ak1 = 1.02 / (1 + exp(0.2385 * (V - EK - 59.215)))
  bk1 = (0.49124 * exp(0.08032 * (V - EK + 5.476)) + 1 * exp(0.06175 * (V - EK - 594.31))) / (1 + exp((-0.5143) * (V - EK + 4.753)))
  gK1 = GK1_ * ak1 / (ak1 + bk1)
  IK1 = gK1 * (V - EK)
Component IKr
  values: gkrmax = 0.02614 mS per uF, xr = 0.000162195
  r = 1 / (1 + exp((V + 9) / 22.4))
  ikr = gkrmax * sqrt(K_o / 5.4) * xr * r * (V - EK)
  xrss = 1 / (1 + exp((-(V + 10.085)) / 4.25))
  tauxr = 1 / (0.00138 * (V + 14.2) / (1 - exp((-0.123) * (V + 14.2))) + 0.00061 * (V + 38.9) / (exp(0.145 * (V + 38.9)) - 1))
  d(xr)/dtime = (xrss - xr) / tauxr
Component IKs
  values: GKsmax = 0.433 mS per uF, xs1 = 0.0285147, xs2 = 0.0764114
  gks = GKsmax * (1 + 0.6 / (1 + (3.8e-05 / Ca_i)^1.4))
  xss = 1 / (1 + exp((-(V - 1.5)) / 16.7))
  tauxs = 1 / (7.19e-05 * (V + 30) / (1 - exp((-0.148) * (V + 30))) + 0.000131 * (V + 30) / (exp(0.0687 * (V + 30)) - 1))
  iks = gks * xs1 * xs2 * (V - EKs)
  d(xs1)/dtime = (xss - xs1) / tauxs
  d(xs2)/dtime = (xss - xs2) / tauxs / 4
Component INaK
  values: kmnai = 10 mM, kmko = 1.5 mM, ibarnak = 2.25 uA per uF
  sigma = (exp(Na_o / 67.3) - 1) / 7
  fnak = 1 / (1 + 0.1245 * exp((-0.1) * V * FonRT) + 0.0365 * sigma * exp((-V) * FonRT))
  inak = ibarnak * fnak / (1 + (kmnai / Na_i)^2) / (1 + kmko / K_o)
Component INaCa
  values: c1 = 0.00025 uA per uF, c2 = 0.0001, gammas = 0.15
  inaca = c1 * exp((gammas - 1) * V * FonRT) * (exp(V * FonRT) * Na_i^3 * Ca_o - Na_o^3 * Ca_i) / (1 + c2 * exp((gammas - 1) * V * FonRT) * (exp(V * FonRT) * Na_i^3 * Ca_o + Na_o^3 * Ca_i))
Component IKp
  values: GKpmax = 0.00552 mS per uF
  ikp = GKpmax * (V - EK) / (1 + exp((7.488 - V) / 5.98))
Component IpCa
  values: ibarpca = 1.15 uA per uF, kmpca = 0.0005 mM
  ipca = ibarpca * Ca_i / (kmpca + Ca_i)
Component ICab
  values: gcab = 0.003016 mS per uF
  icab = gcab * (V - ln(Ca_o / Ca_i) / (2 * FonRT))
Component INab
  values: GNab = 0.004 mS per uF
  inab = GNab * (V - ENa)
Component ICaT
  values: b = 0.000927462, g = 0.952834, gcat = 0.05 mS per uF
  icat = gcat * b * b * g * (V - ECa)
  bss = 1 / (1 + exp((-(V + 14)) / 10.8))
  taub = 3.7 + 6.1 / (1 + exp((V + 25) / 4.5))
  gss = 1 / (1 + exp((V + 60) / 5.6))
  aa = 1 - 1 / (1 + exp((-V) / 0.0024))
  taug = aa * 1 * ((-0.875) * V + 12) + 12 * (1 - aa)
  d(b)/dtime = (bss - b) / taub
  d(g)/dtime = (gss - g) / taug
Component reversal_potentials
  values: prnak = 0.01833
  ENa = ln(Na_o / Na_i) / FonRT
  ECa = ln(Ca_o / Ca_i) / 2 / FonRT
  EK = ln(K_o / K_i) / FonRT
  EKs = ln((K_o + prnak * Na_o) / (K_i + prnak * Na_i)) / FonRT
Component Irel
  values: Rel = 1.06874e-23 mM per ms, K_Relss = 1 mM, tau = 4.75 ms, kappa = 0.125 mM per mV ms, qn = 9, kmcsqn = 0.8 mM, csqnbar = 10 mM
  alpha_Rel = tau * kappa
  bbb = csqnbar + kmcsqn - Ca_JSR_T
  c = Ca_JSR_T * kmcsqn
  Ca_JSR_free = (-bbb) / 2 + sqrt(bbb^2 + 4 * c) / 2
  Rel_ss = ilca * alpha_Rel / (1 + (K_Relss / Ca_JSR_free)^qn)
  tau_Rel = tau / (1 + 0.0123 / Ca_JSR_free)
  d(Rel)/dtime = (-(Rel_ss + Rel)) / tau_Rel
Component Iup_Ileak
  values: kmup = 0.00092 mM, iupbar = 0.00875 mM per ms, nsrbar = 15 mM, leak_factor = 1
  iup = iupbar * Ca_i / (Ca_i + kmup)
  ileak = leak_factor * iupbar * Ca_NSR / nsrbar
Component Itr
  values: tautr = 120 ms
  itr = (Ca_NSR - Ca_JSR_free) / tautr
Component Na
  values: Na_i = 16.6127 mM, conc_clamp = 1
  d(Na_i)/dtime = (-conc_clamp) * naiont * AF / vmyo
Component K
  values: K_i = 139.731 mM
  d(K_i)/dtime = (-conc_clamp) * kiont * AF / vmyo
Component Ca
  values: Ca_T = 0.025706 mM, Ca_JSR_T = 7.87372 mM, Ca_NSR = 2.71518 mM, Over = 1e-12, cmdnbar = 0.05 mM, trpnbar = 0.07 mM, kmcmdn = 0.00238 mM, kmtrpn = 0.0005 mM
  bmyo = cmdnbar + trpnbar - Ca_T + kmtrpn + kmcmdn
  cmyo = kmcmdn * kmtrpn - Ca_T * (kmtrpn + kmcmdn) + trpnbar * kmcmdn + cmdnbar * kmtrpn
  dmyo = (-kmtrpn) * kmcmdn * Ca_T
  Ca_i = 2 * sqrt(bmyo * bmyo - 3 * cmyo) / 3 * cos(arccos((9 * bmyo * cmyo - 2 * bmyo * bmyo * bmyo - 27 * dmyo) / (2 * (bmyo * bmyo - 3 * cmyo)^1.5)) / 3) - bmyo / 3
  d(Over)/dtime = 0
  d(Ca_T)/dtime = (-caiont) * AF / (vmyo * 2) + (ileak - iup) * vnsr / vmyo + Rel * vjsr / vmyo
  d(Ca_NSR)/dtime = iup - itr * vjsr / vnsr - ileak
  d(Ca_JSR_T)/dtime = itr - Rel

This is Regulation of Ca2+ and electrical alternans in cardiac myocytes: role of CAMKII and repolarizing currents (CellML model, repository ModellingWebLab/weblab-fc).

Publication: PMID 17277017

This CellML model is known to run in COR to recreate the results in the published paper. The units have been checked and are consistent. The model will also open in PCEnv but currently will not run as the model produces NaNs.
ABSTRACT: Alternans of cardiac repolarization is associated with arrhythmias and sudden death. At the cellular level, alternans involves beat-to-beat oscillation of the action potential (AP) and possibly Ca2+ transient (CaT). Because of experimental difficulty in independently controlling the Ca2+ and electrical subsystems, mathematical modeling provides additional insights into mechanisms and causality. Pacing protocols were conducted in a canine ventricular myocyte model with the following results: 1) CaT alternans results from refractoriness of the sarcoplasmic reticulum Ca2+ release system; alternation of the L-type calcium current has a negligible effect; 2) CaT-AP coupling during late AP occurs through the sodium-calcium exchanger and underlies AP duration (APD) alternans; 3) increased Ca2+/calmodulin-dependent protein kinase II (CaMKII) activity extends the range of CaT and APD alternans to slower frequencies and increases alternans magnitude; its decrease suppresses CaT and APD alternans, exerting an antiarrhythmic effect; and 4) increase of the rapid delayed rectifier current (IKr) also suppresses APD alternans but without suppressing CaT alternans. Thus CaMKII inhibition eliminates APD alternans by eliminating its cause (CaT alternans) while IKr enhancement does so by weakening CaT-APD coupling. The simulations identify combined CaMKII inhibition and IKr enhancement as a possible antiarrhythmic intervention.
The complete original paper reference is cited below:
Regulation of Ca2+ and electrical alternans in cardiac myocytes: role of CAMKII and repolarizing currents, Leonid M. Livshitz and Yoram Rudy, 2007, American Journal of Physiology: Heart and Circulatory Physiology , 292, H2854-H2866. ( Full text and PDF versions of this article are available to subscribers on the American Journal of Physiology: Heart and Circulatory Physiology website). PubMed ID: 17277017